Candidate Homo sapiens genes, from OCR of the figure and alias matching: TGFB1, BMP2, SMURF2, WWP2, TGFBR3, SMURF1, SEPTIN4, RUNX2

Caption: The regulation and functions of NEDD4 E3 ligases in vascular disease. The regulatory pathway of NEDD4 E3 ligases including WWP2, Smurf1 and Smurf2 in vascular disease, such atherosclerosis, angiogenesis, heart valve disease.
Paper: E3 Ubiquitin ligase NEDD4 family‑regulatory network in cardiovascular disease. Ying Zhang, et al. Int J Biol Sci. 2020;16(14):2727-2740. PMC7586430, F3
Pathway figure: Regulation and functions of NEDD4 E3 ligases in vascular disease
